Pathway figure: Pathway of nucleotide excision repair and translesion synthesis
Paper: Hereditary Disorders with Defective Repair of UV-Induced DNA Damage. Shinichi Moriwaki. Jpn Clin Med. 2013;4:29-35. PMC3742358, F3
Automatic matches of the figure's words to Homo sapiens gene names (unchecked): UVSSA, XAB2, XPA, PCNA

Caption: The pathway of nucleotide excision repair and translesion synthesis.
